L-phenylalanine degradation VI (reductive Stickland reaction)

Organisms with evidence: Clostridium sporogenes, Cucumis melo, Escherichia coli str. K-12 substr. MG1655, Arabidopsis thaliana, Rattus norvegicus, Saccharomyces cerevisiae, Petunia x hybrida, Bacillus subtilis
Source: MetaCyc
The source copy stores no step order; order and directions below are inferred from shared metabolites.

Identifier: PWY-8014
Synonyms: L-phenylalanine fermentation; L-phenylalanine reductive fermentation
Pathway class: L-phenylalanine Degradation; Stickland Fermentation (Reductive Branch)
Expected taxonomic range: Bacteria

Reactions in order:
1. (R)-3-(phenyl)lactoyl-CoA => cinnamoyl-CoA + H2O (EC 4.2.1.175; RXN-19883)
   enzyme: (R)-phenyllactoyl-CoA dehydratase, gene not recorded; cofactors: a [4Fe-4S] iron-sulfur cluster
   enzyme: (R)-phenyllactoyl-CoA dehydratase [Clostridium sporogenes], encoded by fldB (Q93AL9), fldC (Q93AL8)
   follows step 4
2. L-phenylalanine + 2-oxoglutarate <=> 3-phenyl-2-oxopropanoate + L-glutamate (EC 2.6.1.1, 2.6.1.57, 2.6.1.27; RXN-10814)
   enzyme: glutamate:phenylalanine aminotransferase [Cucumis melo], encoded by ArAT1 (D7F4K3)
   enzyme: phenylalanine transaminase [Escherichia coli], encoded by ilvE (b3770); located in cytosol
   enzyme: phenylalanine transaminase [Escherichia coli], encoded by aspC (b0928); cofactors: pyridoxal 5'-phosphate; inhibited by maleate (competitive), 2-methylaspartate (allosteric); located in cytosol
   enzyme: L-phenylalanine:2-oxoglutarate aminotransferase [Arabidopsis thaliana], encoded by TAA1 (At1g70560); located in cytoplasm
   enzyme: L-phenylalanine aminotransferase [Rattus norvegicus], encoded by Got2 (P00507)
   enzyme: L-phenylalanine:2-oxoglutarate aminotransferase [Saccharomyces cerevisiae], encoded by ARO8 (YGL202W); cofactors: pyridoxal 5'-phosphate
   enzyme: glutamate:phenylpyruvate aminotransferase, gene not recorded (protein aromatic amino acid transaminase)
   enzyme: phenylalanine aminotransferase [Escherichia coli], encoded by tyrB (b4054); cofactors: pyridoxal 5'-phosphate; inhibited by 3-methyl-2-oxobutanoate, L-tyrosine, L-leucine; located in cytosol
   enzyme: phenylalanine transaminase [Petunia x hybrida], encoded by PPY-AT
   enzyme: phenylalanine transaminase [Bacillus subtilis], encoded by hisC, aroJ
3. 3-phenyl-2-oxopropanoate + NADH + H+ => (R)-3-(phenyl)lactate + NAD+ (EC 1.1.1.110; RXN-10816)
   enzyme: 3-phenyl-2-oxopropanoate reductase [Clostridium sporogenes], encoded by fldH (IYC_08803)
4. cinnamoyl-CoA + (R)-3-(phenyl)lactate => cinnamate + (R)-3-(phenyl)lactoyl-CoA (EC 2.8.3.17; 2.8.3.17-RXN)
   enzyme: cinnamoyl-CoA:phenyllactate CoA-transferase [Clostridium sporogenes], encoded by fldA (Q93AM1)
   follows step 1
5. cinnamate + a reduced electron-transfer flavoprotein => 3-phenylpropanoate + an oxidized electron-transfer flavoprotein + H+ (EC 1.3.8.15; RXN-19882)
   enzyme: cinnamate reductase [Clostridium sporogenes], encoded by acdA (CLOSPO_00312); inhibited by p-hydroxymercuribenzoate

Genes (15): fldB, fldC, ArAT1, ilvE, aspC, TAA1, Got2, ARO8, tyrB, PPY-AT, hisC, aroJ, fldH, fldA, acdA
